Type: synthetic organic, approved drug

Targets:
1. fibroblast growth factor receptor 1 [FGFR1] (inhibitor, inhibition; pKi 6.1; human; PMID 12538485)
2. fms related receptor tyrosine kinase 3 [FLT3] (inhibitor, inhibition; pIC50 8.2; human; PMID 20570526)
3. fms related receptor tyrosine kinase 4 [FLT4] (inhibitor, inhibition; pIC50 8.1; human; PMID 20570526)
4. kinase insert domain receptor [KDR] (inhibitor, inhibition; pIC50 7.7; human; PMID 20570526)
5. KIT proto-oncogene, receptor tyrosine kinase [KIT] (inhibitor, inhibition; pIC50 7.9; human; PMID 20570526)
6. KIT proto-oncogene, receptor tyrosine kinase [KIT] (inhibitor, inhibition; pKd 9.4; human; PMID 22037378)
7. large tumor suppressor kinase 1 [LATS1] (inhibitor, inhibition; pKd 6.2; human)
8. large tumor suppressor kinase 2 [LATS2] (inhibitor, inhibition; pKd 6.3; human; PMID 19654408)
9. platelet derived growth factor receptor beta [PDGFRB] (inhibitor, inhibition; pIC50 8.2; human; PMID 23279183)
10. platelet derived growth factor receptor beta [PDGFRB] (inhibitor, inhibition; pKi 8.1; human; PMID 12538485)
11. ret proto-oncogene [RET] (inhibitor, inhibition; pIC50 8.8; human; PMID 23279183)

Ligand: sunitinib